One subsystem of iCN718, a genome-scale metabolic model of Acinetobacter baumannii AYE: 1 reaction.

1. Isocitrate transport inout via proton symport
   H+ [extracellular space] + Isocitrate [extracellular space] → H+ [cytosol] + Isocitrate [cytosol]

Subsystem: ICIT transport